2-oxoadipate dehydrogenase E1 component
KEGG ortholog K15791
Symbol: DHKTD1
EC: 1.2.4.-

[Reactions catalysed]
- 2-Oxoadipate + CoA + NAD+ <=> Glutaryl-CoA + CO2 + NADH + H+ (R01933)
- 2-Oxoadipate + Enzyme N6-(lipoyl)lysine <=> [Dihydrolipoyllysine-residue succinyltransferase] S-glutaryldihydrolipoyllysine + CO2 (R01940)
- 2-Oxoadipate + Thiamin diphosphate <=> 4-Carboxy-1-hydroxybutyryl-ThPP + CO2 (R13166)
- 4-Carboxy-1-hydroxybutyryl-ThPP + Enzyme N6-(lipoyl)lysine <=> [Dihydrolipoyllysine-residue succinyltransferase] S-glutaryldihydrolipoyllysine + Thiamin diphosphate (R13167)

[Pathways]
- Lysine degradation (map00310)
- Tryptophan metabolism (map00380)
- Lipoic acid metabolism (map00785)
- Metabolic pathways (map01100)
- Biosynthesis of secondary metabolites (map01110)
- 2-Oxocarboxylic acid metabolism (map01210)

[Modules]
- Lysine degradation, lysine => saccharopine => acetoacetyl-CoA (M00032)

[Diseases]
- Charcot-Marie-Tooth disease (H00264)
- Alpha-aminoadipic and alpha-ketoadipic aciduria (H02644)

[Functional classification]
- KEGG Orthology (KO) > Brite Hierarchies > Protein families: genetic information processing > Mitochondrial biogenesis
- Mitochondrial biogenesis > Mitochondrial quality control factors > Regulator of mitochondrial biogenesis > Other regulator of mitochondrial biogenesis

[Genes in model organisms]
- Homo sapiens (human): DHTKD1
- Mus musculus (house mouse): Dhtkd1
- Drosophila melanogaster (fruit fly): CG1544
- Caenorhabditis elegans (nematode): ogdh-2
- Rattus norvegicus (rat): Dhtkd1
- Danio rerio (zebrafish): dhtkd1

[References]
- Xu W et al. DHTKD1 is essential for mitochondrial biogenesis and function maintenance. FEBS Lett 587:3587-92 (2013) doi:10.1016/j.febslet.2013.08.047
- Nagase T et al. Prediction of the coding sequences of unidentified human genes. XVIII. The complete sequences of 100 new cDNA clones from brain which code for large proteins in vitro. DNA Res 7:273-81 (2000) doi:10.1093/dnares/7.4.271
- Nemeria NS et al. The mitochondrial 2-oxoadipate and 2-oxoglutarate dehydrogenase complexes share their E2 and E3 components for their function and both generate reactive oxygen species. Free Radic Biol Med 115:136-145 (2018) doi:10.1016/j.freeradbiomed.2017.11.018
